MNXR103270: Phosphatidylserine syntase (n-C16:1)

Reaction: CMP (MNXM1103302) + 2 H(+) (MNXM1) + Phosphatidylserine (dihexadec-9-enoyl, n-C16:1) (MNXM7660) = CDP-1,2-dihexadec-9-enoylglycerol (MNXM736316) + L-serine (MNXM737787)
Mass and charge balanced.
Compounds:
- CMP (MNXM1103302; chebi:60377), C9H12N3O8P, charge -2, SMILES NC1=NC(=O)N([C@@H]2O[C@H](COP(=O)([O-])[O-])[C@@H](O)[C@H]2O)C=C1
- H(+) (MNXM1; mnx:PROTON), H, charge 1, SMILES [H+]
- Phosphatidylserine (dihexadec-9-enoyl, n-C16:1) (MNXM7660; biggM:ps161), C38H68NO10P, charge -2, SMILES CCCCCCC=CCCCCCCCC(=O)OCC(COP(=O)([O-])OCCNC(=O)[O-])OC(=O)CCCCCCCC=CCCCCCC
- CDP-1,2-dihexadec-9-enoylglycerol (MNXM736316; biggM:cdpdhdec9eg), C44H75N3O15P2, charge -2, SMILES CCCCCCC=CCCCCCCCC(=O)OCC(COP(=O)([O-])OP(=O)([O-])OCC1OC(N2C=CC(N)=NC2=O)C(O)C1O)OC(=O)CCCCCCCC=CCCCCCC
- L-serine (MNXM737787; chebi:33384), C3H7NO3, charge 0, SMILES [NH3+][C@@H](CO)C(=O)[O-]
EC numbers: 2.7.8.8 (CDP-diacylglycerol--serine O-phosphatidyltransferase)

The same reaction in each source database:
- BiGG PSSA161 (Phosphatidylserine syntase (n-C16:1)): CMP C9H12N3O8P + H+ + Phosphatidylserine (dihexadec-9-enoyl, n-C16:1) = CDP-1,2-dihexadec-9-enoylglycerol + L-Serine
